superpathway of L-lysine degradation

Organisms with evidence: Pseudomonas putida KT2440, Homo sapiens, Geobacillus stearothermophilus, Streptomyces clavuligerus, [Flavobacterium] lutescens, Arabidopsis thaliana, Pseudomonas putida, Clostridium subterminale, Fusobacterium nucleatum, Acetoanaerobium sticklandii, Salmonella enterica subsp. enterica serovar Typhimurium str. LT2, Escherichia coli str. K-12 substr. MG1655, Thermotoga maritima, Clostridium acetobutylicum ATCC 824, Chlamydomonas reinhardtii, Clostridium kluyveri, Mycoplasmoides pneumoniae M129, Methanosarcina thermophila, Fructilactobacillus sanfranciscensis, Clostridium acetobutylicum, Paracoccus denitrificans, Roseovarius nubinhibens ISM, Pseudomonas simiae, Enterococcus faecalis, Cupriavidus necator, Metallosphaera sedula, Cereibacter sphaeroides, Methylibium petroleiphilum PM1, Saccharomyces cerevisiae, Methanothermococcus thermolithotrophicus, Yarrowia lipolytica, Pseudoselenomonas ruminantium, Aliivibrio salmonicida LFI1238, Streptomyces coelicolor A3(2), Streptomyces pilosus, Pseudomonas fluorescens, Pseudomonas aeruginosa, Rattus norvegicus, Thermus thermophilus
Source: MetaCyc
The source copy stores no step order; order and directions below are inferred from shared metabolites.

Identifier: PWY-5327
Pathway class: L-lysine Degradation
Sub-pathways: L-lysine degradation III; L-lysine degradation XI; L-lysine fermentation to acetate and butanoate; acetate and ATP formation from acetyl-CoA I; L-lysine degradation I; L-lysine degradation IV; L-lysine degradation V; L-lysine degradation VI; L-lysine degradation VII; L-lysine degradation VIII; L-lysine degradation IX; L-lysine degradation X
Expected taxonomic range: Eukaryota; Bacteria
Key reactions: glutarate dioxygenase; pipecolate oxidase; lysine 2,3-aminomutase

Steps:
1. D-lysine <=> L-lysine (EC 5.1.1.10, 5.1.1.5; LYSINE-RACEMASE-RXN)
   enzyme: lysine racemase [Pseudomonas putida], encoded by alr (PP_3722); cofactors: pyridoxal 5'-phosphate; located in periplasm (sensu Gram-negative Bacteria)
2. L-lysine + 2-oxoglutarate + NADPH + H+ => L-saccharopine + H2O + NADP+ (EC 1.5.1.8; 1.5.1.8-RXN)
   enzyme: L-lysine-α-ketoglutarate reductase [Homo sapiens], encoded by AASS (Q9UDR5); inhibited by Co2+, L-pipecolate, L-homocitrulline, Mn2+, Hg2+, cadaverine, Cu2+, carbamoyl phosphate, L-saccharopine (noncompetitive), Ca2+, Mg2+, S-(2-aminoethyl)-L-cysteine, L-glutamate, L-lysine-p-nitroanilide (noncompetitive), hydroxylamine, L-ornithine
   enzyme: lysine-ketoglutarate reductase, gene not recorded (protein lysine-ketoglutarate reductase subunit)
   follows step 12, 5
3. L-saccharopine + H2O + NAD+ => L-glutamate + (S)-2-amino-6-oxohexanoate + NADH + H+ (EC 1.5.1.9; 1.5.1.9-RXN)
   enzyme: saccharopine dehydrogenase [Homo sapiens], encoded by AASS (Q9UDR5)
   enzyme: saccharopine dehydrogenase, gene not recorded (protein lysine-ketoglutarate reductase subunit)
4. L-lysine + NAD+ + H2O => H+ + (S)-2-amino-6-oxohexanoate + NADH + ammonium (EC 1.4.1.18; RXN-8808)
   enzyme: L-lysine ε-dehydrogenase, gene not recorded; activated by L-lysine (allosteric); inhibited by N-ethylmaleimide, Hg2+, p-chloromercuribenzoate, Cu2+
   enzyme: L-lysine 6-dehydrogenase [Geobacillus stearothermophilus], encoded by lysDH (Q9AJC6); inhibited by Hg2+, p-chloromercuribenzoate, Pb2+
   follows step 12, 5, 1
5. (S)-2-amino-6-oxohexanoate + L-glutamate <=> L-lysine + 2-oxoglutarate (EC 2.6.1.36; L-LYSINE-AMINOTRANSFERASE-RXN)
   enzyme: L-lysine 6-aminotransferase, gene not recorded (protein L-lysine 6-aminotransferase subunit); cofactors: pyridoxal 5'-phosphate
   enzyme: lysine ε-aminotransferase [Streptomyces clavuligerus], encoded by lat (SCLAV_4201); cofactors: pyridoxal 5'-phosphate
   enzyme: L-lysine 6-aminotransferase [Flavobacterium lutescens], encoded by lat
   follows step 11, 3
6. L-lysine + H2O + oxygen => 6-amino-2-oxohexanoate + ammonium + hydrogen peroxide (EC 1.4.3.14; L-LYSINE-OXIDASE-RXN)
   enzyme: L-lysine α-oxidase, gene not recorded (protein L-lysine α-oxidase subunit); cofactors: FAD; inhibited by Zn2+, p-chloromercuribenzoate, Hg2+, Cu2+, Co2+, 6-aminohexanoate, cadaverine, putrescine, 1,6-diaminohexane
   follows step 12, 1
7. D-lysine + H2O + oxygen => 6-amino-2-oxohexanoate + ammonium + hydrogen peroxide (EC 1.4.3.3; RXN-8163)
   enzyme: D-lysine oxidase [Pseudomonas putida], encoded by amaD (Q88GX1); located in inner membrane (sensu Gram-negative Bacteria)
8. 6-amino-2-oxohexanoate <=> H+ + 1-piperideine-2-carboxylate + H2O (RXN-8172; spontaneous)
   follows step 6
9. 1-piperideine-2-carboxylate + NAD(P)H + 2 H+ => L-pipecolate + NAD(P)+ (EC 1.5.1.1; RXN-8166)
   enzyme: 1-piperideine-2-carboxylate reductase, gene not recorded; activated by L-pipecolate
   enzyme: ketimine reductase [Homo sapiens], encoded by CRYM (Q14894)
   enzyme: delta1-piperideine-2-carboxylate reductase [Arabidopsis thaliana], encoded by SARD4
   enzyme: delta1-piperideine-2-carboxylate reductase [Pseudomonas putida], encoded by dpkA (Q88GX6); located in inner membrane (sensu Gram-negative Bacteria)
10. L-pipecolate + oxygen => H+ + 1-piperideine 6-carboxylate + hydrogen peroxide (EC 1.5.3.7; L-PIPECOLATE-OXIDASE-RXN)
   enzyme: L-pipecolate oxidase [Homo sapiens], encoded by PIPOX (Q8N6Z6); located in peroxisome
   enzyme: pipecolate oxidase [Pseudomonas putida], encoded by amaA (Q88CC4); cofactors: FAD; located in membrane
11. 1-piperideine 6-carboxylate + H2O + H+ <=> (S)-2-amino-6-oxohexanoate (EC 1.2.1.31; RXN-8173; spontaneous)
   enzyme: Alpha-aminoadipic semialdehyde dehydrogenase [Homo sapiens], encoded by ALDH7A1 (P49419)
   enzyme: L-aminoadipate-semialdehyde dehydrogenase [Pseudomonas putida], encoded by amaB (Q88CC3); located in cytosol
12. L-alanine + (S)-2-amino-6-oxohexanoate <=> pyruvate + L-lysine (EC 2.6.1.71; LYSINE--PYRUVATE-6-AMINOTRANSFERASE-RXN)
   enzyme: L-lysine:pyruvate aminotransferase, gene not recorded; cofactors: pyridoxal 5'-phosphate; inhibited by hydroxylamine, p-chloromercuribenzoate, Mn2+, Hg2+, Fe2+, Co2+, Cu2+
   follows step 4, 3
13. L-lysine => L-β-lysine (EC 5.4.3.2; LYSINE-23-AMINOMUTASE-RXN)
   enzyme: lysine 2,3-aminomutase [Clostridium subterminale], encoded by kamA (Q9XBQ8); cofactors: S-adenosyl-L-methionine, Fe2+, pyridoxal 5'-phosphate; inhibited by o-phenanthroline, S-adenosyl-L-homocysteine (competitive), D-cycloserine, D-penicillamine, S-(2-aminoethyl)-L-cysteine (competitive), isoniazid, hydroxylamine, Co2+, 2,2'-dipyridyl
   enzyme: L-lysine 2,3-aminomutase [Fusobacterium nucleatum], encoded by kamA (FN1866)
   follows step 5, 1
14. L-β-lysine <=> (3S,5S)-3,5-diaminohexanoate (EC 5.4.3.3; BETA-LYSINE-56-AMINOMUTASE-RXN)
   enzyme: L-β-lysine-5,6-aminomutase [Fusobacterium nucleatum], encoded by kamE (FN1862) + kamD (FN1863)
   enzyme: lysine 5,6-aminomutase, gene not recorded (protein lysine 5,6-aminomutase α subunit + lysine 5,6-aminomutase β subunit); cofactors: adenosylcobalamin, pyridoxal 5'-phosphate; inhibited by hydroxylamine, Rb+, sodium tetrahydridoborate, Li+, isoniazid, hydrazine, K+, phenylhydrazine, ammonium, Cs+, Na+
   enzyme: L-beta-lysine-5,6-aminomutase [[Clostridium] sticklandii], encoded by kamE, kamD
15. (3S,5S)-3,5-diaminohexanoate + NAD+ + H2O => H+ + (S)-5-amino-3-oxohexanoate + ammonium + NADH (EC 1.4.1.11; 1.4.1.11-RXN)
   enzyme: 3,5-diaminohexanoate dehydrogenase [Fusobacterium nucleatum], encoded by kdd (FN1867)
   enzyme: L-erythro-3,5-diaminohexanoate dehydrogenase, gene not recorded (protein L-erythro-3,5-diaminohexanoate dehydrogenase subunit); inhibited by D-erythro-3,5-diaminohexanoate (noncompetitive), NADH (uncompetitive)
16. ATP + acetate <=> ADP + acetyl phosphate (EC 2.7.2.15, 2.7.2.1; ACETATEKIN-RXN)
   enzyme: acetate kinase [Salmonella enterica], encoded by eutP (STM2469), eutQ (STM2468)
   enzyme: acetate kinase, gene not recorded
   enzyme: acetate kinase [[Clostridium] sticklandii], encoded by ackA (E3PRH0)
   enzyme: acetate kinase [Escherichia coli], encoded by purT (b1849); located in cytosol
   enzyme: acetate kinase [Thermotoga maritima], encoded by ackA (TM_0274); cofactors: Mn2+; located in cytosol
   enzyme: acetate kinase [Clostridium acetobutylicum], encoded by ackA (CA_C1743); cofactors: Mn2+; inhibited by p-hydroxymercuribenzoate, Hg2+
   enzyme: acetate kinase, gene not recorded (protein Ack); cofactors: Mg2+; inhibited by phenylglyoxal, diethylpyrocarbonate
   enzyme: acetate kinase, gene not recorded; activated by Mg2+ (allosteric)
   enzyme: acetate kinase [Escherichia coli], encoded by ackA (b2296); cofactors: Mg2+; inhibited by p-chloromercuribenzoate; located in cytosol
   enzyme: acetate kinase [Chlamydomonas reinhardtii], encoded by ACK1 (A8J000); located in chloroplast
   enzyme: acetate kinase [Clostridium kluyveri], encoded by ackA (CKL_1391)
   enzyme: acetate kinase [Mycoplasma pneumoniae], encoded by ackA (MPN_533); located in cytosol
   enzyme: acetate kinase [Methanosarcina thermophila], encoded by ack
   follows step 26
17. acetyl phosphate + coenzyme A <=> phosphate + acetyl-CoA (EC 2.3.1.8; PHOSACETYLTRANS-RXN)
   enzyme: phosphotransacetylase [Lactobacillus sanfranciscensis], encoded by pta (Q9F1X6)
   enzyme: phosphotransacetylase [Clostridium acetobutylicum], encoded by pta (CA_C1742); activated by K+, ammonium; inhibited by Na+
   enzyme: phosphate acetyltransferase [Escherichia coli], encoded by pta (b2297); activated by phosphoenolpyruvate, pyruvate; inhibited by NADH (noncompetitive), pyruvate, NADPH (noncompetitive), phosphoenolpyruvate, ATP (noncompetitive), ADP (noncompetitive); located in cytosol
   enzyme: phosphotransacetylase, gene not recorded; cofactors: K+; inhibited by phosphate, Na+, sulfate, arsenate
   enzyme: phosphate acetyltransferase [Mycoplasma pneumoniae], encoded by pta (MPN_428); located in cytosol
   enzyme: phosphotransacetylase, gene not recorded
   enzyme: phosphate acetyltransferase [Paracoccus denitrificans], encoded by pta (P39197)
   enzyme: phosphate acetyltransferase, gene not recorded
   enzyme: phosphate acetyltransferase [Roseovarius nubinhibens], encoded by pta (A3SR26)
   enzyme: phosphate acetyltransferase [Escherichia coli], encoded by eutD (b2458); activated by pyruvate; located in cytosol
   enzyme: phosphate acetyltransferase [Chlamydomonas reinhardtii], encoded by PAT2 (A8IZZ9); located in chloroplast
   enzyme: phosphate acetyltransferase [Thermotoga maritima], encoded by pta (TM_1130); activated by Mg2+, ammonium chloride; inhibited by ammonium sulfate; located in cytosol
   enzyme: phosphate acetyltransferase [Salmonella enterica], encoded by pduL (STM2047)
   enzyme: phosphate acetyltransferase [Clostridium kluyveri], encoded by pta (A5N801)
   enzyme: phosphate acetyltransferase [Methanosarcina thermophila], encoded by pta; located in plasma membrane
18. (S)-5-amino-3-oxohexanoate + acetyl-CoA <=> (S)-3-aminobutanoyl-CoA + acetoacetate (EC 2.3.1.247; R125-RXN)
   enzyme: (S)-5-amino-3-oxohexanoate cleavage enzyme [Fusobacterium nucleatum], encoded by kce (FN1868); inhibited by phosphate, EDTA, Mn2+, 2-mercaptoethanol, Co2+
   enzyme: (S)-5-amino-3-oxohexanoate cleavage enzyme, gene not recorded (protein 3-keto-5-aminohexanoate cleavage enzyme subunit); activated by Mn2+, Co2+; inhibited by p-chloromercuribenzoate, Cu2+, phosphate, EDTA, Zn2+, 5,5'-dithio-bis-2-nitrobenzoate
   follows step 15, 22
19. (S)-3-aminobutanoyl-CoA => ammonium + crotonyl-CoA (EC 4.3.1.14; 4.3.1.14-RXN)
   enzyme: L-3-aminobutyryl coenzyme A deaminase, gene not recorded; activated by L-dithiothreitol; inhibited by p-chloromercuribenzoate, 6,6'-dithiodinicotinate, N-ethylmaleimide, iodoacetamide, Ca2+, Mg2+
   enzyme: 3-aminobutyryl-CoA deaminase [Fusobacterium nucleatum], encoded by kal (FN1869)
20. crotonyl-CoA + 2 NADH + 2 oxidized ferredoxin [iron-sulfur] cluster => butanoyl-CoA + 2 NAD+ + 2 reduced ferredoxin [iron-sulfur] cluster (EC 1.3.1.109; RXN-16834)
   enzyme: butanoyl-CoA dehydrogenase (NAD+, ferredoxin), gene not recorded
21. butanoyl-CoA + acetoacetate <=> butanoate + acetoacetyl-CoA (EC 2.8.3.9; 2.8.3.9-RXN)
   enzyme: butyryl-CoA:acetoacetate CoA-transferase, gene not recorded
   enzyme: butyrate-acetoacetate CoA-transferase [Clostridium acetobutylicum], encoded by ctfA (CA_P0163) + ctfB (CA_P0164); inhibited by acetoacetate, acetone, acetyl-CoA, pyruvate, butan-2-one, propan-1-ol, coenzyme A, butanoyl-CoA, butan-1-ol
   follows step 18
22. acetoacetyl-CoA + coenzyme A <=> 2 acetyl-CoA (EC 2.3.1.16, 2.3.1.9; ACETYL-COA-ACETYLTRANSFER-RXN)
   enzyme: acetyl-CoA C-acetyltransferase [Pseudomonas simiae], encoded by PS417_10515 (A0A1N7U0F8)
   enzyme: acetyl-CoA acetyltransferase [Homo sapiens], encoded by ACAT1 (P24752); activated by Na+ (allosteric), K+ (allosteric)
   enzyme: acetyl-CoA C-acetyltransferase [Enterococcus faecalis], encoded by mvaE (Q9FD70); inhibited by coenzyme A (competitive)
   enzyme: acetyl-CoA acetyltransferase [Clostridium kluyveri], encoded by thlA1 (A5N3I5); cofactors: L-selenomethionine
   enzyme: acetyl-CoA C-acetyltransferase, gene not recorded (protein acetyl-CoA C-acetyltransferase monomer)
   enzyme: acetyl-CoA acetyltransferase [Cupriavidus necator], encoded by phbA (H16_A1438)
   enzyme: acetyl-CoA C-acetyltransferase [Cupriavidus necator], encoded by bktB (H16_A1445)
   enzyme: acetoacetyl-CoA β-ketothiolase [Metallosphaera sedula], encoded by Msed_0656 (A4YEH9)
   enzyme: acetoacetyl-CoA thiolase, gene not recorded
   enzyme: acetyl-CoA acetyltransferase [Escherichia coli], encoded by atoB (b2224); inhibited by acetoacetyl-CoA; located in cytosol
   enzyme: acetyl-CoA acetyltransferase [Cereibacter sphaeroides], encoded by phaA (Q3IZW1)
   enzyme: acetyl-CoA acetyltransferase [Homo sapiens], encoded by ACAT2 (Q9BWD1)
   enzyme: acetyl-CoA acetyltransferase [Clostridium acetobutylicum], encoded by thl (CA_C2873); inhibited by iodoacetamide, 5,5'-dithio-bis-2-nitrobenzoate, coenzyme A (competitive), ATP, butanoyl-CoA; located in cytosol
   enzyme: acetyl-CoA C-acetyltransferase [Methylibium petroleiphilum PM1], encoded by Mpe_A3367 (A2SL81)
   enzyme: acetyl-CoA acetyltransferase [Saccharomyces cerevisiae], encoded by ERG10 (YPL028W); located in cytoplasm
   enzyme: acetyl-CoA acetyltransferase [Arabidopsis thaliana], encoded by AACT2, AACT1
   enzyme: acetyl-CoA acetyltransferase [Methanothermococcus thermolithotrophicus], encoded by mvaE (A0A384E138)
23. acetyl-CoA + L-lysine => N6-acetyl-L-lysine + coenzyme A + H+ (EC 2.3.1.306; LYSACET-RXN)
   enzyme: lysine N6-acetyltransferase, gene not recorded; inhibited by Mn2+, Mg2+, Sn2+, Co2+, Zn2+, Cu2+, Hg2+, Fe2+
   enzyme: lysine N6-acetyltransferase [Yarrowia lipolytica], encoded by LYC1 (YALI0E05533g); inhibited by 5-aminopentanoate
   enzyme: lysine N6-acetyltransferase, gene not recorded
   follows step 12, 5, 1, 17
24. N6-acetyl-L-lysine + 2-oxoglutarate <=> L-glutamate + 2-keto-6-acetamidocaproate (EC 2.6.1.-; ACETCAPR-RXN)
   enzyme: N6-acetyllysine aminotransferase, gene not recorded
   enzyme: N6-acetyllysine aminotransferase, gene not recorded (protein N6-acetyllysine aminotransferase subunit); cofactors: pyridoxal 5'-phosphate
25. H2O + 2-keto-6-acetamidocaproate + NAD+ => H+ + 5-acetamidovalerate + NADH + CO2 (EC 1.1.1.-; KETAMID-RXN)
   no enzyme is linked to this step in the database
26. 5-acetamidovalerate + H2O => 5-aminopentanoate + acetate (EC 3.5.1.-; AMVAL-RXN)
   no enzyme is linked to this step in the database
27. L-lysine + H+ => cadaverine + CO2 (EC 4.1.1.18; LYSDECARBOX-RXN)
   enzyme: L-lysine decarboxylase, gene not recorded; cofactors: pyridoxal 5'-phosphate; activated by Fe2+
   enzyme: L-lysine decarboxylase [Selenomonas ruminantium], encoded by ldc (O50657); inhibited by DL -α-difluoromethyllysine (competitive), difluoromethylornithine (competitive)
   enzyme: lysine decarboxylase [Escherichia coli], encoded by ldcC (b0186); cofactors: pyridoxal 5'-phosphate; inhibited by pppGpp, ppGpp, putrescine, spermidine; located in cytosol
   enzyme: L-lysine decarboxylase [Aliivibrio salmonicida], encoded by bibA (B6EP92)
   enzyme: L-lysine decarboxylase, gene not recorded
   enzyme: L-lysine decarboxylase [Streptomyces coelicolor], encoded by desA (Q9L072); cofactors: pyridoxal 5'-phosphate
   enzyme: L-lysine decarboxylase, gene not recorded; cofactors: pyridoxal 5'-phosphate
   enzyme: lysine decarboxylase [Escherichia coli], encoded by cadA (b4131); cofactors: pyridoxal 5'-phosphate; inhibited by ppGpp, 6-aminohexanoate (competitive); located in cytosol
   enzyme: lysine decarboxylase [Streptomyces pilosus], encoded by desA
   follows step 12, 5, 1
28. cadaverine + 2-oxoglutarate <=> 5-aminopentanal + L-glutamate (EC 2.6.1.82; RXN0-7317)
   enzyme: cadaverine aminotransferase [Escherichia coli], encoded by patA (b3073); cofactors: pyridoxal 5'-phosphate; located in cytosol
29. 5-aminopentanal + NAD+ + H2O => 5-aminopentanoate + NADH + 2 H+ (EC 1.2.1.19; RXN0-7318)
   enzyme: 5-aminopentanal dehydrogenase [Escherichia coli], encoded by patD (b1444); located in cytosol
30. L-lysine + oxygen => 5-aminopentanamide + CO2 + H2O (EC 1.13.12.2; LYSINE-2-MONOOXYGENASE-RXN)
   enzyme: L-lysine monooxygenase, gene not recorded (protein L-lysine monooxygenase subunit); cofactors: FAD; inhibited by p-chloromercuribenzoate, Hg2+, K+, ammonium, Mg2+ (competitive), spermidine (competitive), Mn2+ (competitive), Na+, 6-aminohexanoate (competitive)
   enzyme: L-lysine monooxygenase [Pseudomonas fluorescens], encoded by davB
   follows step 12, 5, 1
31. 5-aminopentanamide + H2O => 5-aminopentanoate + ammonium (EC 3.5.1.30; 5-AMINOPENTANAMIDASE-RXN)
   enzyme: δ-aminovaleramidase, gene not recorded; activated by Fe3+, Al3+; inhibited by Cd2+, Ca2+, Zn2+, Ba2+, Mg2+, Pb2+, p-hydroxymercuribenzoate, Cu2+, Sn2+, arsenite, Hg2+, Co2+, Fe2+
   enzyme: 5-aminopentanamidase [Pseudomonas putida], encoded by davA
32. 6-amino-2-oxohexanoate + hydrogen peroxide => 5-aminopentanoate + CO2 + H2O (RXN-8243; spontaneous)
   follows step 6, 7
33. 5-aminopentanoate + 2-oxoglutarate <=> L-glutamate + glutarate semialdehyde (EC 2.6.1.48; VAGL-RXN)
   enzyme: 5-aminovalerate transaminase, gene not recorded
   enzyme: 5-aminovalerate aminotransferase [Pseudomonas aeruginosa], encoded by davT (PA0266); cofactors: pyridoxal 5'-phosphate
   enzyme: 5-aminovalerate transaminase [Escherichia coli], encoded by gabT (b2662); cofactors: pyridoxal 5'-phosphate; located in cytosol
   enzyme: 5-aminovalerate aminotransferase [Escherichia coli], encoded by puuE (b1302); cofactors: pyridoxal 5'-phosphate; located in cytosol
   enzyme: 5-aminovalerate transaminase [Pseudomonas putida], encoded by davT
   follows step 29, 31, 26
34. glutarate semialdehyde + NADP+ + H2O => glutarate + NADPH + 2 H+ (EC 1.2.1.20; RXN-8182)
   enzyme: glutarate semialdehyde dehydrogenase, gene not recorded
   enzyme: glutarate-semialdehyde dehydrogenase [Escherichia coli], encoded by gabD (b2661), sad (b1525); located in cytosol
   enzyme: glutarate semialdehyde dehydrogenase [Pseudomonas aeruginosa], encoded by davD (PA0265)
   enzyme: glutarate-semialdehyde dehydrogenase [Pseudomonas putida], encoded by davD
35. glutarate + 2-oxoglutarate + oxygen => (S)-2-hydroxyglutarate + succinate + CO2 (EC 1.14.11.64; RXN0-7316)
   enzyme: glutarate hydroxylase [Escherichia coli], encoded by glaH (b2659); located in cytosol
   enzyme: glutarate dioxygenase [Pseudomonas putida], encoded by csiD (PP_2909); cofactors: Fe2+; located in cytosol
36. (S)-2-hydroxyglutarate + an electron-transfer quinone => 2-oxoglutarate + an electron-transfer quinol (EC 1.1.5.13; RXN0-7319)
   enzyme: L-2-hydroxyglutarate dehydrogenase [Escherichia coli], encoded by lhgD (b2660); cofactors: FAD; located in inner membrane (sensu Gram-negative Bacteria), cytosol
37. succinyl-CoA + glutarate <=> succinate + glutaryl-CoA (EC 2.8.3.13; RXN-14724)
   enzyme: succinyl-CoA-glutarate CoA-transferase [Homo sapiens], encoded by SUGCT (Q9HAC7); located in mitochondrial lumen
   follows step 34
38. (S)-2-amino-6-oxohexanoate + NAD(P)+ + H2O => L-2-aminoadipate + NAD(P)H + 2 H+ (EC 1.2.1.31; 1.2.1.31-RXN)
   enzyme: α-aminoadipic semialdehyde dehydrogenase [Homo sapiens], encoded by ALDH7A1 (P49419)
   follows step 11, 4, 3
39. 1-piperideine 6-carboxylate + NAD+ + 2 H2O => L-2-aminoadipate + NADH + H+ (EC 1.2.1; RXN-8162)
   enzyme: L-α-aminoadipate δ-semialdehyde:NAD oxidoreductase [Pseudomonas putida], encoded by amaB (Q88CC3); inhibited by sulfite, ATP, hydroxylamine, potassium cyanide; located in cytosol
   enzyme: Δ1-piperideine-6-carboxylate dehydrogenase [Streptomyces clavuligerus], encoded by pcd (O54199); inhibited by NADH
   enzyme: Δ1-piperideine-6-carboxylate dehydrogenase, gene not recorded
   enzyme: delta1-piperideine-6-carboxylate dehydrogenase [Flavobacterium lutescens], encoded by pcd
   follows step 10
40. L-2-aminoadipate + 2-oxoglutarate <=> 2-oxoadipate + L-glutamate (EC 2.6.1.39; 2-AMINOADIPATE-AMINOTRANSFERASE-RXN)
   enzyme: α-aminoadipate aminotransferase [Rattus norvegicus], encoded by Aadat (Q64602); cofactors: pyridoxal 5'-phosphate
   enzyme: 2-aminoadipatee:2-oxoglutarate aminotransferase [Saccharomyces cerevisiae], encoded by ARO8 (YGL202W); cofactors: pyridoxal 5'-phosphate
   enzyme: 2-aminoadipate-2-oxoglutarate aminotransferase [Homo sapiens], encoded by AADAT (Q8N5Z0); cofactors: pyridoxal 5'-phosphate
   enzyme: L-2-aminoadipate aminotransferase [Thermus thermophilus], encoded by lysN (Q5SL82)
   enzyme: 2-aminoadipatee:2-oxoglutarate aminotransferase [Pseudomonas putida], encoded by Q88FI7 (PP_4108); located in cytosol
   follows step 38
41. 2-oxoadipate + oxygen => (R)-2-hydroxyglutarate + CO2 (EC 1.13.11.93; RXN-21282)
   enzyme: 2-oxoadipate dioxygenase/decarboxylase [Pseudomonas putida], encoded by ydcJ (PP_5260); located in cytosol
42. (R)-2-hydroxyglutarate + an oxidized unknown electron carrier => 2-oxoglutarate + a reduced unknown electron carrier (EC 1.1.99.39; RXN-14932)
   enzyme: D-2-hydroxyglutarate dehydrogenase [Homo sapiens], encoded by D2HGDH (Q8N465)
   enzyme: (R)-2-hydroxyglutarate dehydrogenase [Pseudomonas putida], encoded by ydiJ (PP_4493); located in cytosol
43. 2-oxoadipate + NAD+ + coenzyme A => CO2 + NADH + glutaryl-CoA (EC 1.2.1.105; 2-KETO-ADIPATE-DEHYDROG-RXN)
   enzyme: 2-oxoadipate dehydrogenase [Homo sapiens], encoded by DHTKD1 (Q96HY7)
   follows step 40

Genes (75): alr, AASS, lysDH, lat, amaD, CRYM, SARD4, dpkA, PIPOX, amaA, ALDH7A1, amaB, kamA, kamE, kamD, kdd, eutP, ackA, purT, ACK1, eutQ, ack, pta, eutD, PAT2, pduL, kce, kal, ctfA, ctfB, PS417_10515, ACAT1, mvaE, thlA1, phbA, bktB, Msed_0656, atoB, phaA, ACAT2, thl, Mpe_A3367, ERG10, AACT2, AACT1, LYC1, ldc, ldcC, bibA, desA, cadA, patA, patD, davB, davA, davT, gabT, puuE, gabD, sad, davD, glaH, csiD, lhgD, SUGCT, pcd, Aadat, ARO8, AADAT, lysN, Q88FI7, ydcJ, D2HGDH, ydiJ, DHTKD1
